Norepinephrine
Macaca fuscata, Comparative Toxicogenomics Database, MeSH D009638

Effects on cell and tissue processes:
- Norepinephrine results in increased vasodilation, in Face, Veins (PMID 2385010)
- Propranolol inhibits the reaction [Norepinephrine results in increased vasodilation], in Face, Veins (PMID 2385010)
